KCTD6: pathway-derived functional interactions
Reactome functional interaction network. Organism: Homo sapiens.

KCTD6 is acted on by [catalysis] COPS2, COPS3, COPS4, COPS5, COPS6, COPS7A, COPS7B, COPS8, GPS1.
KCTD6 is functionally linked, without direction, to [same complex, shared input] CAND1, CCDC22, COMMD1, NEDD8, UBE2M.
KCTD6 is functionally linked, without direction, to [same complex] CUL3, RBX1.